tRNA pseudouridine synthase 3 (PUS3, YFL001W, UniProt P31115); also called Depressed growth-rate protein DEG1, tRNA pseudouridylate synthase 3, tRNA-uridine isomerase 3

Organism: Saccharomyces cerevisiae S288C
EC: 5.4.99.45
Location: Nucleus
General function: Involved in RNA binding
Specific function: Formation of pseudouridines at positions 38 and 39 in the anticodon stem and loop of transfer RNAs

Reactions
Uracil + alpha-D-ribose 5-phosphate <=> water + Pseudouridine 5'-phosphate

Metabolites
Uracil; alpha-D-ribose 5-phosphate; Pseudouridine 5'-phosphate; water

Gene Ontology
Function: catalytic activity; binding; isomerase activity; intramolecular transferase activity; nucleic acid binding; pseudouridine synthase activity; RNA binding
Process: pseudouridine synthesis; metabolic process; macromolecule metabolic process; cellular macromolecule metabolic process; RNA metabolic process; RNA modification

References
PMID 2036682, PMID 7670463, PMID 8789262, PMID 17322287, PMID 9430663, PMID 14562106, PMID 18407956